EC 3.4.19.12: ubiquitinyl hydrolase 1 (BRENDA) (part 9 of 12)
Reaction: Thiol-dependent hydrolysis of ester, thioester, amide, peptide and isopeptide bonds formed by the C-terminal Gly of ubiquitin (a 76-residue protein attached to proteins as an intracellular targeting signal)
Source tissue in Mus musculus: epididymis (regiospecific expression of uchl1 and uchl3 in cauda, corpus, and caput, overview) [Kwon 2006]; hippocampus [Wood 2005, Gong 2006, Lansbury 2006, Sakurai 2008, Liu 2009b]; brain (embryonic, UCH-L1 expression in the ventricular zone changes during neurogenesis and gliogenesis, high expression level in cortical plate and ventricular zone, overview) [Sakurai 2006]; brain (embryo, expression pattern in the ventricular zone changes between embryonic day 14 and 16, which corresponds to the transition from neurogenesis to gliogenesis. At embryonic day 14, UCH-L1 is highly expressed in the ventricular zone, where neurogenesis actively occurs, whereas its expression is prominent in the cortical plate at embroynic day 16. UCH-L1 is very weakly detected in the ventricular zone at embryonic day 16, which corresponds to the start of gliogenesis. UCH-L1 spatially mediates and enhances neurogenesis in the embryonic brain by regulating progenitor cell morphology) [Sakurai 2006]; cell culture [Sakurai 2006]; embryo (brain, expression pattern in the ventricular zone changes between embryonic day 14 and 16, which corresponds to the transition from neurogenesis to gliogenesis. At embryonic day 14, UCH-L1 is highly expressed in the ventricular zone, where neurogenesis actively occurs, whereas its expression is prominent in the cortical plate at embroynic day 16. UCH-L1 is very weakly detected in the ventricular zone at embryonic day 16, which corresponds to the start of gliogenesis. UCH-L1 spatially mediates and enhances neurogenesis in the embryonic brain by regulating progenitor cell morphology) [Sakurai 2006]; neural progenitor cell (at least two populations exist in the embryonic brain, cell culture) [Sakurai 2006]; neural progenitor cell (in cultured proliferating NPCs, UCH-L1 is coexpressed with nestin. In differentiating cells, UCH-L1 is highly co-expressed with the early neuronal marker TuJ1) [Sakurai 2006]; neuron [Sakurai 2006]; suprachiasmatic nucleus (strong expression of UCHL1, no expression of UCHL3) [Dong 2005]; brain [Gong 2006, Lansbury 2006, Sakurai 2008, Vigneswara 2006, Day 2010]; embryo (at 6.5 day of gestation of PGP9.5 is detected at various levels in embryonic ectoderm cells. At 10.5 and 14 day of gestation PGP9.5 is expressed at moderate to strong levels in neurons) [Sekiguchi 2003]; placenta (at 6.5 day of gestation of PGP9.5 is detected at various levels in decidual and primary trophoblast giant cells in the placenta. At 10.5 and 14 day of gestation PGP9.5 is expressed at moderate to strong levels in neurons. At 10.5 and 14 day of gestation PGP9.5 is expressed rarely) [Sekiguchi 2003]
Source tissue in Mus musculus: spinal cord (specific carbonyl level of UCH-L1 is significantly increased in spinal cord of G93A-SOD1 transgenic mice compared to that of nontransgenic mice) [Poon 2005]; brain (gracile axonal dystrophy is a syndrome that emanates from dysfunctional ubiquitin carboxyl-terminal hydrolase L-1) [Castegna 2004]; Sertoli cell [Wang 2006]; testis (mice overexpressing EF1alpha promoter-driven UCH-L1 in the testis are sterile due to a block during spermatogenesis at an early stage of meiosis. Overexpression of UCH-L1 affects spermatogenesis during meiosis and, in particular, induces apoptosis in primary spermatocytes. UCH-L-1 plays a specific role in the process of mitotic proliferation and differentiation of spermatogonial stem cells during spermatogenesis) [Wang 2006]; eye (level of UCH-L3 decreases with age, while the level of UCH-L1 increases with age in wild-type mice) [Sano 2006]; retina (localization of UCH-L3 in the wild-type retina is altered with age. UCH-L3 is enriched in the photoreceptor inner segment that contains abundant mitochondria. UCH-L1 is expressed in both genotypes in the inner retina, which consists of the inner nuclear layer, inner plexiform layer, and ganglion cell layer) [Sano 2006]; blastocyst (UCH-L1 present in the outer layer cells of the trophectoderm. UCH-L3 present in the inner cells) [Sekiguchi 2006]; embryo (UCH-L1 and UCH-L3 present during all of the embryonic stages. UCH-L1 is essentially constant in all cases, but the level of UCH-L3 is lower in the blastocyst stage. Developing embryos of gad and Uchl3 knockout mice are negative for UCH-L1 and UCH-L3) [Sekiguchi 2006]; oocyte (UCH-L1 and UCH-L3 present in mature oocytes. Oocytes of gad and Uchl3 knockout mice ovaries are negative for UCH-L1 and UCH-L3, respectively) [Sekiguchi 2006]; ovary (UCH-L1 and UCH-L3 are expressed in ovaries during proestrus, estrus, metestrus, and diestrus. Both proteins are present at all estrous cycle stages in wild-type mice. UCH-L1 is absent from gad ovaries and UCH-L3 from Uchl3 knockout ovaries) [Sekiguchi 2006]; Neuro-2a cell [Mermerian 2007]; absence of UCHL1 in the gracile axonal dystrophy mouse, which results in neurodegeneration [Lansbury 2006]; brain (reduced levels of UCH-L1 mRNA (30%) and protein in a mouse model of Sandhoff disease as compared with their wild-type siblings) [Bifsha 2007]; brain (neuron-specific expression of UCH-L1) [Sakurai 2008]; cornu ammonis (area 1) [Sakurai 2008]; UCH-L1 is exclusively expressed in brain and testis [Sakurai 2008]
Source tissue in Mus musculus: pyramidal neuron [Sakurai 2008]; collecting duct [Butterworth 2007]; epithelial cell (UCH-L3 is the predominant deubiquitinating enzyme in endosomal compartments of collecting duct epithelial cells) [Butterworth 2007]; embryonic stem cell [Fujino 2006]; UCH-L1 is upregulated and more abundantly expressed in germ line stem cells than in embryonic stem cells [Fujino 2006]; spermatocyte [Sun 2008a]; skeletal muscle [Vasu 2009, Setsuie 2010]; macrophage (expression level of CYLD is extremely low) [Jin 2008]; preosteoclast (CYLD is drastically upregulated during RANKL-induced differentiation of preosteoclasts) [Jin 2008]; MEF cell [Lu 2009, Setsuie 2009]; 3T3 cell [Setsuie 2009]; embryo [Suzuki 2009]; epididymis [Suzuki 2009]; fibroblast (embryonic) [Suzuki 2009]; hypothalamus (lateral) [Pfeffer 2012]; neuronal cell [Pfeffer 2012]; neuron (high expression of UCH-L1) [Goto 2009]; ovary (high expression of UCH-L1) [Goto 2009]; sciatic nerve [Goto 2009]; testis (high expression of UCH-L1) [Goto 2009]; embryonic fibroblast (MEFs) [Setsuie 2010]; neuron (UCH-L1 is localized on the inside of the plasma membrane of dorsal root ganglion neurons) [Nagamine 2010]; NIH-3T3 cell [Bheda 2009a]; increased expression and activity of UCH L1 in EBV-immortalized cell lines [Bheda 2009b]; brain (in mouse brain regions, e.g. cortex, hippocampus, striatum, and midbrain, both UCH-L1M and UCH-L1S occur in varying relative amounts) [Liu 2009b]; brain cortex [Liu 2009b]; corpus striatum [Liu 2009b]; midbrain [Liu 2009b]; neuron (primary dopaminergic neurons) [Liu 2009b]; brain (UCH-L1 is one of the most abundant proteins in the mammalian brain) [Chen 2010]; peripheral nervous system (including sensory and motor nerves) [Chen 2010]; epidermis (of mouse hind-paw) [Day 2010]; tissue distribution and immunohistochemic analysis, overview [Day 2010]; neuroendocrine cell (high content of UCHL1) [Day 2010]; neuron (high content of UCHL1, distribution in neuron types and cellular compartments, overview) [Day 2010]; olfactory epithelium [Day 2010]; olfactory receptor neuron (distribution in cellular compartments, overview) [Day 2010]; oocyte (UCHL1 and UCHL3 are present in the oocyte throughout the oestrous cycle in wild-type mice, but appropriately immunoreactivity for UCHL1 is absent from the gad mouse and UCHL3 immunoreactivity is absent from the UCHL3 knock-out mouse, overview) [Day 2010]; oocyte (expression of UCH-L1 in oocytes in prepubertal mouse ovaries, immunohistochemic analysis. Significant decrease in the follicular pool during the period of day 21 to day 28 after birth) [Gu 2009]
Source tissue in Mus musculus: ovarian follicle [Gu 2009]; ovary (analysis of the ovarian UCH-L1 expression, overview) [Gu 2009]; mesangial cell (MES13 cell line) [Ko 2013]; podocyte (UCHL1 is expressed in podocytes of K256E-ACTN4pod+/UCHL1+/+ mice) [Read 2014]; SN-56 cell (cholinergic neuronal cell line) [Hartnett 2014]; C2C12 cell [Gao 2017]; myoblast [Gao 2017]; skeletal muscle (upregulated in skeletal muscles in disease conditions) [Gao 2017]; brain (ubiquitin C-terminal hydrolase L1 is an extremely abundant protein in the brain. It is estimated to make up 1-5% of total neuronal protein) [Bishop 2016]; neuron (beyond its expression in neurons UCH-L1 has only very limited expression in other healthy tissues but it is highly expressed in several forms of cancer) [Bishop 2016]; kidney (the enzyme is found in tubular and parietal cells of the kidney and is expressed de novo in injured podocytes. Constitutive UCH-L1 expression in tubulointerstitial and glomerular cells) [Radon 2018]; podocyte (the enzyme is found in tubular and parietal cells of the kidney and is expressed de novo in injured podocytes) [Radon 2018]
Post-translational modification in Mus musculus: cysteine residues of UCH-L1 are readily carbonylated by 4-hydroxy-2-nonenal or other unsaturated aldehydes, and the carbonylated UCH-L1 exhibits altered properties in hydrolase activity and protein-protein interactions [Nagamine 2010]; lipoprotein (C-terminal farnesylation promotes the association of UCH-L1 with membranes. Inhibition of UCH-L1 farnesylation by farnesyltransferase inhibitor FTI-277) [Liu 2009b]
Variants in Mus musculus: C90S (site-directed mutagenesis, isozyme L1, inactive) [Osaka 2003]; C90S (exchange of the active site cysteine) [Osaka 2003]; D30K (site-directed mutagenesis, isozyme L1, inactive) [Osaka 2003]; gad mouse null mutants of isozyme L1 show reduced monoubiquitin level in neurons, overexpression of the isozyme L1 leads to an increased monoubiquitin level [Osaka 2003]; gad, i.e. gracile axonal dystrophy, mice testis lack isozyme UCH-L1 and are resistant to cryptorchid stress-related injury, the show reduced ubiquitin levels, uchl3 knockout mice show profound testicular atrophy and apoptotic germ cell loss after cryptorchid injury, but unaltered ubiquitin levels compared to wild-type mice, testicular phenotype of mutant mice, overview [Kwon 2004a]; UCH-L1-deficient gad mice show progressively decreasing spermatogonial stem cell proliferation [Kwon 2004b]; gad, i.e. gracile axonal dystrophy, mice testis lack isozyme UCH-L1 [Sakurai 2006]; C90S (mutant of the Uch-L1 protein fused to the transduction domain of HIV-transactivator protein, has little activity) [Gong 2006]; mutant of the Uch-L1 protein fused to the transduction domain of HIV-transactivator protein with a 57 amino acid deletion (130-186) including the H161 site, is inactive [Gong 2006]; S18Y (mutant of the Uch-L1 protein fused to the transduction domain of HIV-transactivator protein, has similar hydrolase activity than the unmutated fusion protein) [Gong 2006]; Uchl3 deletion mutant displays retinal degeneration, muscular degeneration, and mild growth retardation. No significant morphological abnormalities during retinal development, prominent retinal degeneration becomes manifested after 3 weeks of age associated with photoreceptor cell apoptosis. Decreased area of mitochondrial cristae and vacuolar changes in the degenerated inner segment. Loss of UCH-L3 leads to mitochondrial oxidative stress-related photoreceptor cell apoptosis in a caspase-independent manner [Sano 2006]; UCH-L1-deficient ova of gad female mice have a significantly increased rate of polyspermy in in vitro fertilization assays, although the rate of fertilization does not differ significantly from wild-type mice. Litter size of gad female mice is significantly reduced compared with wild-type mice [Sekiguchi 2006]; C90S (inhibits the protective action of endogenous UCH-L1. C90S-fusion protein does not rescue the deficit in long term potentiation induced by Abeta, acts as a dominant negative mutant, causes a deficit in long term potentiation in the absence of oligomeric Abeta) [Lansbury 2006]
Variants in Mus musculus: in gracile axonal dystrophy mice with a spontaneous deletion in the Uch-l1 gene, memory in passive avoidance learning, exploratory behaviour and hippocampal CA1 long-term potentiation are reduced, whereas cyclic AMP response element binding protein phosphorylation is altered [Sakurai 2008]; UCHL1-deficient gracile axonal dystrophy, i.e. gad, mice are spontaneous mutants with an in-frame deletion in exons 7 and 8 of Uch-l1. Deletion of the gene encoding UCH-L1 leads to a reduction in memory in passive avoidance learning, exploratory behaviour and synaptic plasticity in mice, overview [Sakurai 2008]; C14A (mutant of ataxin-3 carrying six consecutive glutamines, does not undergo proteolytic fragmentation on incubation at room temperature) [Mauri 2006]; C14A/H119L (mutant of ataxin-3 carrying six consecutive glutamines, does not undergo proteolytic fragmentation on incubation at room temperature) [Mauri 2006]; H119L (mutant of ataxin-3 carrying six consecutive glutamines, does not undergo proteolytic fragmentation on incubation at room temperature) [Mauri 2006]; mice with a genetic deficiency of CYLD have aberrant osteoclast differentiation and develop severe osteoporosis. Cultured osteoclast precursors derived from CYLD-deficient mice are hyperresponsive to RANKL-induced differentiation and produce more and larger osteoclasts than do controls upon stimulation [Jin 2008]; C95S (retains the affinity to interact with ubiquitin dimers) [Setsuie 2009]; D33A (loses the affinity to interact with ubiquitin dimers. D33A mutant expressing cells do not show any signs of free ubiquitin dimers accumulation) [Setsuie 2009]; in UCH-L3 knockout mice, the levels of both Nedd8 and the apoptotic protein p53 and Bax are elevated upon cryptorchid injury, the accumulation of Nedd8-conjugated proteins in UCH-L3 knockout mice contributed to profound germ cell loss via apoptosis [Fang 2010]; Uchl3-deficient mice show reduced content of white adipose tissue and reduced adipogenesis due to attenuated insulin responses, ectopic expression of wild-type UCH-L3 restores the phosphorylation of insulin/IGF-I receptor and adipocyte differentiation in UCH-L3-/- mouse embyronic fibroblasts, overview. Hydrolase-deficient UCH-L3 does not enhance insulin signalling and expression of gluta4, fabp4, and adiponectin, resulting in impaired formation of large lipid droplets [Suzuki 2009]; melanopsin-Ir is significantly reduced in the retina of gracile axonal dystrophy, i.e. gad, mice with a spontaneous deletion in the Uch-l1 gene, resulting in impairment of circadian light perception in gad mice, overview. In constant darkness, gad mice show circadian rhythms in locomotor activity, indicating the integrity of the endogenous circadian rhythm generator. In addition, gad mice show increased locomotor activity in the light period when kept in a standard photoperiod and entrainment to phase shifts is significantly slower than in wild-type mice [Pfeffer 2012]
Variants in Mus musculus: gad, i.e. gracile axonal dystrophy, mice are analogous to a null mutants of UCH-L1, they display the dying-back-type of axonal degeneration in sensory neurons. The level of mono-ubiquitin is decreased in neurons, especially in axons of the sciatic nerve, in gad mice [Goto 2009]; embryonic fibroblasts from Uchl3-/- mice show an accumulation of polyubiquitinated proteins, the polyubiquitinated protein accumulation in Uchl3-/- embryonic fibroblasts is attenuated by the exogenous expression of wild-type, but not hydrolase activity deficient UCH-L3, overview [Setsuie 2010]; deficiency of UCH-L1 of gad mice, i.e. UCH-L1-deficient mutant gracile axonal dystrophy mice, leads to vulnerability to lipid peroxidation both in vivo and in vitro. When neurons from dorsal root ganglions are cultured in the vitamin E-free medium, cell death is increased in the neurons of gad mice. Oxidative stress, especially lipid peroxidation, augments the neuronal cell death of gad mice [Nagamine 2010]; enzyme downregulation by RNAi. UCH L1 suppression inhibits cell proliferation and migration and induces G0/G1 arrest and apoptosis [Bheda 2009b]; construction of UCH-L1 knockout mice by targeted deletion of the UCH-L1 gene, in the absence of UCH-L1, synaptic transmission at the neuromuscular junctions is markedly impaired and it leads to ultrastructural defects of presynaptic nerve terminals at the neuromuscular junctions. UCH-L1 null mutation leads to progressive paralysis and premature death in mice, external phenotype and survival rate, overview [Chen 2010]; isolated loss of UCHL1/PGP 9.5 function, seen in the gracile axonal dystrophy, GAD, mouse due to a deletion in its gene results in a failure of axonal transport and a dying-back axonopathy beginning distally in long axons, the characteristic lesion in the GAD mouse is axonal dystrophy, gad mouse neuronal function phenotype, detailed overview [Day 2010]
Subunits in Mus musculus: dimer (UCH-L1 can form dimers, whose form seems to act as another enzymatic activity in UCH-L1, ubiquitin ligase activity) [Fang 2010]; x * 25100, UCH-L1, SDS-PAGE [Goto 2009]
Molecular weight in Mus musculus: 24800 Da [Vasu 2009]; 25100 Da (x * 25100, UCH-L1, SDS-PAGE) [Goto 2009]
pH optimum in Mus musculus: 7.5 (assay at) [Osaka 2003]
Temperature optimum in Mus musculus: 25 °C (assay at) [Osaka 2003]
pI in Mus musculus: 5.12 (UCH-L1, isoelectric focusing) [Goto 2009]
Cloning in Mus musculus: isozyme L1: expression of wild-type and mutants in Escherichia coli as His-tagged proteins [Osaka 2003]; overexpression of isozyme L1 in mouse embryonic fibroblasts via adenovirus transfection [Osaka 2003]; recombinant fusion proteins expressed in Escherichia Coli BL21(DE3)pLysS cells [Gong 2006]; ataxin-3 carrying six consecutive glutamines cloned into plasmid pGEX6P-1 and expressed as a GST fusion protein in the Escherichia coli Codon Plus-RIL strain [Mauri 2006]; expression of wild-type and hydrolase-deficient mutant UCH-L3 in mouse embryonic finbroblasts [Setsuie 2010]; expressed in KR-4 cells [Bheda 2009b]; UCH-L1 expression analysis by microarray, quantitative real time-PCR [Bheda 2009b]
Purification in Mus musculus: recombinant His-tagged wild-type and mutants of isozyme L1 expressed in Escherichia coli [Osaka 2003]; fusion proteins purified by ProBond purification system [Gong 2006]
Application in Mus musculus: medicine (ubiquitin hydrolase Uch-L1 could be an attractive target for the development of new therapeutic approaches to Alzheimer's disease) [Gong 2006]; medicine (Uch-L1 is required for normal synaptic and cognitive function. Uch-L1 activity plays a role in normal contextual fear learning. Transduction of Uch-L1 protein fused to the transduction domain of HIV-transactivator protein restores normal enzymatic activity and synaptic function both in hippocampal slices treated with oligomeric Ab and in the APP/PS1 mouse model of Alzheimers disease. Intraperitoneal injections with the fusion protein improve the retention of contextual learning in APP/PS1 mice over time. Beneficial effect of the Uch-L1 fusion protein is associated with restoration of normal levels of the protein kinase A-regulatory subunit IIa, PKA activity, and cAMP response element binding protein phosphorylation) [Gong 2006]; medicine (Uchl3-deficient mice represent a model for adultonset retinal degeneration associated with mitochondrial impairment) [Sano 2006]; medicine (UCH-L1 is selectively expressed on the plasma membrane of mouse ova, where it may regulate membrane penetration by spermatozoa. The unique expression patterns of UCH-L1 and UCH-L3 suggest that these proteins have distinct functions during oogenesis and embryogenesis. UCH-L1 functions in the polyspermy block during mammalian fertilization) [Sekiguchi 2006]; medicine (class of 3-amino-2-keto-7H-thieno[2,3-b]pyridin-6-one derivatives as UCH-L1 inhibitors provide useful tools for investigating the role of UCH-L1 in normal cellular physiology, as well as in pathological conditions, such as Parkinsons disease and some forms of cancer) [Mermerian 2007]; medicine (activation of UCH-L1 may be a useful therapeutic approach for treating Alzheimers disease. Administration of a UCH-L1 fused to the transduction domain of the HIV-transactivator protein to supplement endogenous UCH-L1 has a protective effect on memory loss in a mouse model of Alzheimers disease. It restores long term potentiation and contextual memory to normal levels, whereas levels of the regulatory subunit of protein kinase A decrease, which, in turn, leads to increased levels of phosopho-cAMP response element binding protein) [Lansbury 2006]; medicine (UCH-L1 deficiency and impairment of the ubiquitin-dependent protein degradation pathway contributes to increased cell death observed in many lysosomal storage disorders) [Bifsha 2007]; medicine (UCH-L1 is required for maintenance of memory in a passive avoidance test, exploratory behaviour in a novel environment, and a transcription-dependent component of theta-burst stimulation-induced long-term potentiation in area CA1 of the hippocampus) [Sakurai 2008]
Application in Mus musculus: degradation (protein L-isoaspartate O-methyltransferase initiates the repair of isoaspartyl residues in aged or stress-damaged proteins in vivo, e.g. UCHL1 is a substrate for the L-isoaspartate methyltransferase in vivo) [Vigneswara 2006]; dynamic regulation of apically located epithelial sodium channel by recycling, which is facilitated by UCH-L3 [Butterworth 2007]; medicine (uchl1 genes as novel targets of alpha-tocopherol deficiency may offer molecular correlates of well documented descriptions of neuromuscular dysfunctions in alpha-tocopherol-deficient rodents) [Vasu 2009]; medicine (mono-ubiquitin and ubiquitin dimers may regulate the enzymatic functions of UCH-L1 in vivo) [Setsuie 2009]; analysis (UCH-L1 is a neuronal marker) [Goto 2009]
Names used in Mus musculus: ubiquitin carboxy-terminal hydrolase L1 [Osaka 2003, Fujino 2006]; UCH [Osaka 2003, Kwon 2004a, Kwon 2004b, Fang 2010]; UCHL1 [Osaka 2003, Kwon 2005, Dong 2005, Vigneswara 2006, Vasu 2009, Day 2010, Gu 2009, Read 2014, Gao 2017]; ubiquitin carboxy terminal hydrolase-L1 [Harada 2004, Setsuie 2009]; UCH-L1 [Harada 2004, Kwon 2004a, Kwon 2004b, Kwon 2006, Sakurai 2006, Gong 2006, Poon 2005, Wang 2006, Sano 2006, Sekiguchi 2006, Mermerian 2007, Lansbury 2006, Bifsha 2007, Sakurai 2008, Fujino 2006, Sun 2008a, Setsuie 2009, Fang 2010, Pfeffer 2012, Goto 2009, Nagamine 2010, Liu 2009b, Chen 2010, Bishop 2016, Radon 2018]; the enzymes belong to the UCH family [Kwon 2004a]; ubiquitin C-terminal hydrolase [Kwon 2004a, Kwon 2004b, Kwon 2006, Bifsha 2007, Fang 2010]; UCH-L3 [Kwon 2004a, Kwon 2004b, Kwon 2006, Sano 2006, Sekiguchi 2006, Butterworth 2007, Setsuie 2009, Fang 2010, Suzuki 2009]; ubiquitin C-terminal hydrolase L-1 [Kwon 2005]; Uchl3 [Kwon 2005, Wood 2005, Setsuie 2010]; ubiquitin C-terminal hydrolase L3 [Wood 2005]; ubiquitin C-terminal hydrolase L1 [Sakurai 2006, Gong 2006, Sakurai 2008, Bheda 2009a, Bheda 2009b, Read 2014, Gao 2017, Bishop 2016, Radon 2018]; ubiquitin hydrolase Uch-L1 [Gong 2006]; PGP9.5 [Sekiguchi 2003, Goto 2009]; ubiquitin carboxyl-terminal hydrolase L-1 [Castegna 2004]; UCH L-1 [Castegna 2004]; ubiquitin carboxyl-terminal hydrolase 1 [Wang 2006]; ubiquitin carboxyl-terminal hydrolase L1 [Sekiguchi 2006, Vigneswara 2006, Pfeffer 2012, Goto 2009, Chen 2010, Gu 2009]; ubiquitin C-terminal hydrolase-L1 [Mermerian 2007, Liu 2009b]; AT-3 [Mauri 2006]; ataxin-3 [Mauri 2006]; ubiquitin C-terminal hydrolase isoform L3 [Butterworth 2007]; ubiquitin carboxyl-terminal hydrolase-L1 [Sun 2008a]; ubiquitin carboxy-terminal hydrolase 1 [Vasu 2009]; CYLD [Jin 2008]; USP19 [Lu 2009]; ubiquitin carboxy terminal hydrolase-L3 [Setsuie 2009]; the enzymes belong to the deubiquitinating enzymes of the protease superfamily, and are cysteine peptidases of subfamily ubiquitin C-terminal hydrolases, UCHs, overview [Fang 2010]; UCH37 [Fang 2010]; ubiquitin carboxyl-terminal hydrolase l3 [Suzuki 2009]; Ubiquitin thiolesterase [Goto 2009]; ubiquitin carboxy-terminal hydrolase-L1 [Nagamine 2010]; ubiquitin carboxyterminal hydrolase-L1 [Nagamine 2010]; UCH L1 [Bheda 2009a, Bheda 2009b]; PGP 9.5 [Day 2010]; UCHL1/PGP 9.5 [Day 2010]; ubiquitin C-terminal hydrolase-L5 [Ko 2013]; UCHL5 [Ko 2013]

References:
[Osaka 2003] Osaka, H.; Wang, Y.L.; Takada, K.; Takizawa, S.; Setsuie, R.; Li, H.; Sato, Y.; Nishikawa, K.; Sun, Y.J.; Sakurai, M.; Harada, T.; Hara, Y.; Kimura, I.; Chiba, S.; Namikawa, K.; Kiyama, H.; Noda, M.; Aoki, S.; Wada, K. Ubiquitin carboxy-terminal hydrolase L1 binds to and stabilizes monoubiquitin in neuron (2003), Hum. Mol. Genet., 12, 1945-1958.
[Harada 2004] Harada, T.; Harada, C.; Wang, Y.L.; Osaka, H.; Amanai, K.; Tanaka, K.; Takizawa, S.; Setsuie, R.; Sakurai, M.; Sato, Y.; Noda, M.; Wada, K. Role of ubiquitin carboxy terminal hydrolase-L1 in neural cell apoptosis induced by ischemic retinal injury in vivo (2004), Am. J. Pathol., 164, 59-64.
[Kwon 2004a] Kwon, J.; Wang, Y.L.; Setsuie, R.; Sekiguchi, S.; Sato, Y.; Sakurai, M.; Noda, M.; Aoki, S.; Yoshikawa, Y.; Wada, K. Two closely related ubiquitin C-terminal hydrolase isozymes function as reciprocal modulators of germ cell apoptosis in cryptorchid testis (2004), Am. J. Pathol., 165, 1367-1374.
[Kwon 2004b] Kwon, J.; Wang, Y.L.; Setsuie, R.; Sekiguchi, S.; Sakurai, M.; Sato, Y.; Lee, W.W.; Ishii, Y.; Kyuwa, S.; Noda, M.; Wada, K.; Yoshikawa, Y. Developmental regulation of ubiquitin C-terminal hydrolase isozyme expression during spermatogenesis in mice (2004), Biol. Reprod., 71, 515-521.
[Kwon 2005] Kwon, J.; Mochida, K.; Wang, Y.L.; Sekiguchi, S.; Sankai, T.; Aoki, S.; Ogura, A.; Yoshikawa, Y.; Wada, K. Ubiquitin C-terminal hydrolase L-1 is essential for the early apoptotic wave of germinal cells and for sperm quality control during spermatogenesis (2005), Biol. Reprod., 73, 29-35.
[Kwon 2006] Kwon, J.; Sekiguchi, S.; Wang, Y.L.; Setsuie, R.; Yoshikawa, Y.; Wada, K. The region-specific functions of two ubiquitin C-terminal hydrolase isozymes along the epididymis (2006), Exp. Anim., 55, 35-43.
[Wood 2005] Wood, M.A.; Kaplan, M.P.; Brensinger, C.M.; Guo, W.; Abel, T. Ubiquitin C-terminal hydrolase L3 (Uchl3) is involved in working memory (2005), Hippocampus, 15, 610-621.
[Sakurai 2006] Sakurai, M.; Ayukawa, K.; Setsuie, R.; Nishikawa, K.; Hara, Y.; Ohashi, H.; Nishimoto, M.; Abe, T.; Kudo, Y.; Sekiguchi, M.; Sato, Y.; Aoki, S.; Noda, M.; Wada, K. Ubiquitin C-terminal hydrolase L1 regulates the morphology of neural progenitor cells and modulates their differentiation (2006), J. Cell Sci., 119, 162-171.
[Dong 2005] Dong, X.; Yagita, K.; Zhang, J.; Okamura, H. Expression of ubiquitin-related enzymes in the suprachiasmatic nucleus with special reference to ubiquitin carboxy-terminal hydrolase UchL1 (2005), Biomed. Res., 26, 43-49.
[Gong 2006] Gong, B.; Cao, Z.; Zheng, P.; Vitolo, O.V.; Liu, S.; Staniszewski, A.; Moolman, D.; Zhang, H.; Shelanski, M.; Arancio, O. Ubiquitin hydrolase Uch-L1 rescues beta-amyloid-induced decreases in synaptic function and contextual memory (2006), Cell, 126, 775-788.
[Sekiguchi 2003] Sekiguchi, S.; Yoshikawa, Y.; Tanaka, S.; Kwon, J.; Ishii, Y.; Kyuwa, S.; Wada, K.; Nakamura, S.; Takahashi, K. Immunohistochemical analysis of protein gene product 9.5, a ubiquitin carboxyl-terminal hydrolase, during placental and embryonic development in the mouse (2003), Exp. Anim., 52, 365-369.
[Poon 2005] Poon, H.F.; Hensley, K.; Thongboonkerd, V.; Merchant, M.L.; Lynn, B.C.; Pierce, W.M.; Klein, J.B.; Calabrese, V.; Butterfield, D.A. Redox proteomics analysis of oxidatively modified proteins in G93A-SOD1 transgenic mice--a model of familial amyotrophic lateral sclerosis (2005), Free Radic. Biol. Med., 39, 453-462.
[Castegna 2004] Castegna, A.; Thongboonkerd, V.; Klein, J.; Lynn, B.C.; Wang, Y.L.; Osaka, H.; Wada, K.; Butterfield, D.A. Proteomic analysis of brain proteins in the gracile axonal dystrophy (gad) mouse, a syndrome that emanates from dysfunctional ubiquitin carboxyl-terminal hydrolase L-1, reveals oxidation of key proteins (2004), J. Neurochem., 88, 1540-1546.
[Wang 2006] Wang, Y.L.; Liu, W.; Sun, Y.J.; Kwon, J.; Setsuie, R.; Osaka, H.; Noda, M.; Aoki, S.; Yoshikawa, Y.; Wada, K. Overexpression of ubiquitin carboxyl-terminal hydrolase L1 arrests spermatogenesis in transgenic mice (2006), Mol. Reprod. Dev., 73, 40-49.
[Sano 2006] Sano, Y.; Furuta, A.; Setsuie, R.; Kikuchi, H.; Wang, Y.L.; Sakurai, M.; Kwon, J.; Noda, M.; Wada, K. Photoreceptor cell apoptosis in the retinal degeneration of Uchl3-deficient mice (2006), Am. J. Pathol., 169, 132-141.
[Sekiguchi 2006] Sekiguchi, S.; Kwon, J.; Yoshida, E.; Hamasaki, H.; Ichinose, S.; Hideshima, M.; Kuraoka, M.; Takahashi, A.; Ishii, Y.; Kyuwa, S.; Wada, K.; Yoshikawa, Y. Localization of ubiquitin C-terminal hydrolase L1 in mouse ova and its function in the plasma membrane to block polyspermy (2006), Am. J. Pathol., 169, 1722-1729.
[Mermerian 2007] Mermerian, A.H.; Case, A.; Stein, R.L.; Cuny, G.D. Structure-activity relationship, kinetic mechanism, and selectivity for a new class of ubiquitin C-terminal hydrolase-L1 (UCH-L1) inhibitors (2007), Bioorg. Med. Chem. Lett., 17, 3729-3732.
[Lansbury 2006] Lansbury, P.T. Improving synaptic function in a mouse model of AD (2006), Cell, 126, 655-657.
[Bifsha 2007] Bifsha, P.; Landry, K.; Ashmarina, L.; Durand, S.; Seyrantepe, V.; Trudel, S.; Quiniou, C.; Chemtob, S.; Xu, Y.; Gravel, R.A.; Sladek, R.; Pshezhetsky, A.V. Altered gene expression in cells from patients with lysosomal storage disorders suggests impairment of the ubiquitin pathway (2007), Cell Death Differ., 14, 511-523.
[Sakurai 2008] Sakurai, M.; Sekiguchi, M.; Zushida, K.; Yamada, K.; Nagamine, S.; Kabuta, T.; Wada, K. Reduction in memory in passive avoidance learning, exploratory behaviour and synaptic plasticity in mice with a spontaneous deletion in the ubiquitin C-terminal hydrolase L1 gene (2008), Eur. J. Neurosci., 27, 691-701.
[Mauri 2006] Mauri, P.L.; Riva, M.; Ambu, D.; De Palma, A.; Secundo, F.; Benazzi, L.; Valtorta, M.; Tortora, P.; Fusi, P. Ataxin-3 is subject to autolytic cleavage (2006), FEBS J., 273, 4277-4286.
[Vigneswara 2006] Vigneswara, V.; Lowenson, J.D.; Powell, C.D.; Thakur, M.; Bailey, K.; Clarke, S.; Ray, D.E.; Carter, W.G. Proteomic identification of novel substrates of a protein isoaspartyl methyltransferase repair enzyme (2006), J. Biol. Chem., 281, 32619-32629.
[Butterworth 2007] Butterworth, M.B.; Edinger, R.S.; Ovaa, H.; Burg, D.; Johnson, J.P.; Frizzell, R.A. The deubiquitinating enzyme UCH-L3 regulates the apical membrane recycling of the epithelial sodium channel (2007), J. Biol. Chem., 282, 37885-37893.
[Fujino 2006] Fujino, R.S.; Ishikawa, Y.; Tanaka, K.; Kanatsu-Shinohara, M.; Tamura, K.; Kogo, H.; Shinohara, T.; Hara, T. Capillary morphogenesis gene (CMG)-1 is among the genes differentially expressed in mouse male germ line stem cells and embryonic stem cells (2006), Mol. Reprod. Dev., 73, 955-966.
[Sun 2008a] Sun, J.; Ying, M.; Li, H.; Shang, X.; He, Y.; Chen, K.; Cheng, H.; Zhou, R. Role of UCH-L1/ubiquitin in acute testicular ischemia-reperfusion injury (2008), Biochem. Biophys. Res. Commun., 366, 539-544.
[Vasu 2009] Vasu, V.T.; Ott, S.; Hobson, B.; Rashidi, V.; Oommen, S.; Cross, C.E.; Gohil, K. Sarcolipin and ubiquitin carboxy-terminal hydrolase 1 mRNAs are over-expressed in skeletal muscles of alpha-tocopherol deficient mice (2009), Free Radic. Res., 43, 106-116.
[Jin 2008] Jin, W.; Chang, M.; Paul, E.M.; Babu, G.; Lee, A.J.; Reiley, W.; Wright, A.; Zhang, M.; You, J.; Sun, S.C. Deubiquitinating enzyme CYLD negatively regulates RANK signaling and osteoclastogenesis in mice (2008), J. Clin. Invest., 118, 1858-1866.
[Lu 2009] Lu, Y.; Adegoke, O.A.; Nepveu, A.; Nakayama, K.I.; Bedard, N.; Cheng, D.; Peng, J.; Wing, S.S. USP19 deubiquitinating enzyme supports cell proliferation by stabilizing KPC1, a ubiquitin ligase for p27Kip1 (2009), Mol. Cell. Biol., 29, 547-558.
[Setsuie 2009] Setsuie, R.; Sakurai, M.; Sakaguchi, Y.; Wada, K. Ubiquitin dimers control the hydrolase activity of UCH-L3 (2009), Neurochem. Int., 54, 314-321.
[Fang 2010] Fang, Y.; Fu, D.; Shen, X.Z. The potential role of ubiquitin C-terminal hydrolases in oncogenesis (2010), Biochim. Biophys. Acta, 1806, 1-6.
[Suzuki 2009] Suzuki, M.; Setsuie, R.; Wada, K. Ubiquitin carboxyl-terminal hydrolase l3 promotes insulin signaling and adipogenesis (2009), Endocrinology, 150, 5230-5239.
[Pfeffer 2012] Pfeffer, M.; Plenzig, S.; Gispert, S.; Wada, K.; Korf, H.W.; Von Gall, C. Disturbed sleep/wake rhythms and neuronal cell loss in lateral hypothalamus and retina of mice with a spontaneous deletion in the ubiquitin carboxyl-terminal hydrolase L1 gene (2012), Neurobiol. Aging, 33, 393-403.
[Goto 2009] Goto, A.; Wang, Y.L.; Kabuta, T.; Setsuie, R.; Osaka, H.; Sawa, A.; Ishiura, S.; Wada, K. Proteomic and histochemical analysis of proteins involved in the dying-back-type of axonal degeneration in the gracile axonal dystrophy (gad) mouse (2009), Neurochem. Int., 54, 330-338.
[Setsuie 2010] Setsuie, R.; Suzuki, M.; Tsuchiya, Y.; Wada, K. Skeletal muscles of Uchl3 knockout mice show polyubiquitinated protein accumulation and stress responses (2010), Neurochem. Int., 56, 911-918.
[Nagamine 2010] Nagamine, S.; Kabuta, T.; Furuta, A.; Yamamoto, K.; Takahashi, A.; Wada, K. Deficiency of ubiquitin carboxy-terminal hydrolase-L1 (UCH-L1) leads to vulnerability to lipid peroxidation (2010), Neurochem. Int., 57, 102-110.
[Bheda 2009a] Bheda, A.; Yue, W.; Gullapalli, A.; Whitehurst, C.; Liu, R.; Pagano, J.S.; Shackelford, J. Positive reciprocal regulation of ubiquitin C-terminal hydrolase L1 and beta-catenin/TCF signaling (2009), PLoS ONE, 4, e5955.
[Bheda 2009b] Bheda, A.; Shackelford, J.; Pagano, J.S. Expression and functional studies of ubiquitin C-terminal hydrolase L1 regulated genes (2009), PLoS ONE, 4, e6764.
[Liu 2009b] Liu, Z.; Meray, R.K.; Grammatopoulos, T.N.; Fredenburg, R.A.; Cookson, M.R.; Liu, Y.; Logan, T.; Lansbury, P.T. Membrane-associated farnesylated UCH-L1 promotes alpha-synuclein neurotoxicity and is a therapeutic target for Parkinsons disease (2009), Proc. Natl. Acad. Sci. USA, 106, 4635-4640.
[Chen 2010] Chen, F.; Sugiura, Y.; Myers, K.G.; Liu, Y.; Lin, W. Ubiquitin carboxyl-terminal hydrolase L1 is required for maintaining the structure and function of the neuromuscular junction (2010), Proc. Natl. Acad. Sci. USA, 107, 1636-1641.
[Day 2010] Day, I.N.; Thompson, R.J. UCHL1 (PGP 9.5): neuronal biomarker and ubiquitin system protein (2010), Prog. Neurobiol., 90, 327-362.
[Gu 2009] Gu, Y.Q.; Chen, Q.J.; Gu, Z.; Shi, Y.; Yao, Y.W.; Wang, J.; Sun, Z.G.; Tso, J.K. Ubiquitin carboxyl-terminal hydrolase L1 contributes to the oocyte selective elimination in prepubertal mouse ovaries (2009), Sheng Li Xue Bao, 61, 175-184.
[Ko 2013] Ko, Y.M.; Chang, C.Y.; Chiou, S.J.; Hsu, F.J.; Huang, J.S.; Yang, Y.L.; Guh, J.Y.; Chuang, L.Y. Ubiquitin C-terminal hydrolase-L5 is required for high glucose-induced transforming growth factor-beta receptor I expression and hypertrophy in mesangial cells (2013), Arch. Biochem. Biophys., 535, 177-186.
[Read 2014] Read, N.C.; Gutsol, A.; Holterman, C.E.; Carter, A.; Coulombe, J.; Gray, D.A.; Kennedy, C.R. Ubiquitin C-terminal hydrolase L1 deletion ameliorates glomerular injury in mice with ACTN4-associated focal segmental glomerulosclerosis (2014), Biochim. Biophys. Acta, 1842, 1028-1040.
[Hartnett 2014] Hartnett, S.; Zhang, F.; Abitz, A.; Li, Y. Ubiquitin C-terminal hydrolase L1 interacts with choline transporter in cholinergic cells (2014), Neurosci. Lett., 564, 115-119.
[Gao 2017] Gao, H.; Hartnett, S.; Li, Y. Ubiquitin C-terminal hydrolase L1 regulates myoblast proliferation and differentiation (2017), Biochem. Biophys. Res. Commun., 492, 96-102 .
[Bishop 2016] Bishop, P.; Rocca, D.; Henley, J.M. Ubiquitin C-terminal hydrolase L1 (UCH-L1) structure, distribution and roles in brain function and dysfunction (2016), Biochem. J., 473, 2453-2462 .
[Radon 2018] Radon, V.; Czesla, M.; Reichelt, J.; Fehlert, J.; Hammel, A.; Rosendahl, A.; Knop, J.H.; Wiech, T.; Wenzel, U.O.; Sachs, M.; Reinicke, A.T.; Stahl, R.A.K.; Meyer-Schwesinger, C. Ubiquitin C-terminal hydrolase L1 is required for regulated protein degradation through the ubiquitin proteasome system in kidney (2018), Kidney Int., 93, 110-127 .